Organism: Sphingomonadales
Source: RegPrecise 3
Regulator type: Transcription factor
Regulation mode: repressor
Genomes: Erythrobacter sp. NAP1 (6 genes); Zymomonas mobilis subsp. mobilis ZM4 (7 genes); Novosphingobium aromaticivorans DSM 12444 (6 genes); Erythrobacter litoralis HTCC2594 (7 genes); Sphingopyxis alaskensis RB2256 (6 genes); Sphingomonas wittichii RW1 (7 genes); Sphingobium japonicum UT26S (6 genes)
Most common sites: ATATAAAGGTTTCCTTATGT, ATATAAAGAAAACTTTATAT, ATTTACACATATCTAAATAT, ATATCTAAATATCTTTATAT, ATATAAGGAAAGATTTATAT, ACATAAAGAATTATTTATAT

Regulated gene orthologs, most conserved first:
- metK (S-adenosylmethionine synthetase (EC 2.5.1.6)): 7 of 7 genomes (NAP1_11848, ZMO0273, Saro_0284, ELI_14285, Sala_3139, Swit_3373, SJA_C1-12140)
- ahcY (Adenosylhomocysteinase (EC 3.3.1.1)): 7 of 7 genomes (NAP1_04180, ZMO0182, Saro_2003, ELI_05040, Sala_0163, Swit_2674, SJA_C1-16830)
- sahR (Transcriptional regulator of methionine metabolism, ArsR family): 7 of 7 genomes (NAP1_10493, ZMO1748, Saro_3209, ELI_10100, Sala_0034, Swit_2402, SJA_C1-29170)
- metF (5,10-methylenetetrahydrofolate reductase (EC 1.5.1.20)): 7 of 7 genomes (NAP1_10488, ZMO1747, Saro_3208, ELI_10095, Sala_0035, Swit_2401, SJA_C1-29160)
- metH2 (5-methyltetrahydrofolate--homocysteine methyltransferase (EC 2.1.1.13)): 7 of 7 genomes (NAP1_10483, ZMO1746, Saro_3207, ELI_10090, Sala_0036, Swit_2400, SJA_C1-29150)
- metH (5-methyltetrahydrofolate--homocysteine methyltransferase (EC 2.1.1.13)): 7 of 7 genomes (NAP1_10478, ZMO1745, Saro_3206, ELI_10080, Sala_0037, Swit_2399, SJA_C1-29140)
- metE (5-methyltetrahydropteroyltriglutamate--homocysteine methyltransferase (EC 2.1.1.14)): 1 of 7 genomes (ZMO1000)

Regulog: SahR - Sphingomonadales
Biological process: Methionine metabolism
Effector: S-adenosylhomocysteine
Regulator family: ArsR
